lysocin biosynthetic gene cluster from Lysobacter sp. RH2180-5 (MIBiG BGC0001657)

Organism: Lysobacter sp. RH2180-5 (NCBI taxon 1809648)
Biosynthetic class: NRPS, Type I
Locus: LC128664.1
Annotation: completeness unknown, quality questionable.

Compounds
- lysocin: C75H116N20O20, 1616.8675 Da; SMILES CC[C@H](C)[C@H]1C(=O)N[C@H](C(=O)O[C@@H]([C@@H](C(=O)N[C@@H](C(=O)N[C@H](C(=O)NCC(=O)N([C@@H](C(=O)N[C@H](C(=O)N[C@@H](C(=O)N[C@H](C(=O)N[C@@H](C(=O)N[C@@H](C(=O)N1)CC2=CNC3=CC=CC=C32)CCC(=O)N)CCC(=O)O)CCCN=C(N)N)CC(C)C)CC4=CC=CC=C4)C)CO)CCCN=C(N)N)NC(=O)C[C@@H](CC(C)C)O)C)[C@@H](C)O

Genes, in cluster order
- BAV56268.1 (558 aa, + strand): hypothetical protein. predicted role: biosynthetic, additional; domains DAO
- BAV56269.1 (586 aa, + strand): hypothetical protein. predicted role: transport
- lesA (BAV56270.1; 9256 aa, + strand). predicted role: biosynthetic; domain order Condensation_Starter - AMP-binding - PCP - Condensation_LCL - AMP-binding - PCP - Epimerization - TIGR01720 - Condensation_DCL - AMP-binding - PCP - Condensation_LCL - AMP-binding - PCP - Condensation_LCL - AMP-binding - nMT - PCP - Epimerization - TIGR01720 - Condensation_DCL - AMP-binding - PCP - Condensation_LCL - AMP-binding - PCP - Epimerization - TIGR01720
- lesB (BAV56271.1; 6505 aa, + strand). predicted role: biosynthetic; domain order NRPS-COM_Nterm - Condensation_DCL - AMP-binding - PCP - Condensation_LCL - AMP-binding - PCP - Epimerization - TIGR01720 - Condensation_DCL - AMP-binding - PCP - Epimerization - TIGR01720 - Condensation_DCL - AMP-binding - PCP - Condensation_LCL - AMP-binding - PCP - Thioesterase
- BAV56272.1 (72 aa, + strand): hypothetical protein. predicted role: biosynthetic, additional
- BAV56273.1 (726 aa, - strand): hypothetical protein
- BAV56274.1 (408 aa, - strand): hypothetical protein. predicted role: other
- BAV56275.1 (122 aa, - strand): hypothetical protein
- BAV56276.1 (167 aa, + strand): hypothetical protein
- BAV56277.1 (256 aa, + strand): hypothetical protein
- BAV56278.1 (308 aa, + strand): hypothetical protein
- BAV56279.1 (184 aa, + strand): hypothetical protein
- BAV56280.1 (177 aa, - strand): hypothetical protein
- BAV56281.1 (409 aa, + strand): hypothetical protein
- BAV56282.1 (99 aa, + strand): hypothetical protein
- BAV56283.1 (338 aa, + strand): hypothetical protein
- BAV56284.1 (418 aa, - strand): hypothetical protein
- BAV56285.1 (122 aa, + strand): hypothetical protein
- BAV56286.1 (126 aa, + strand): hypothetical protein
- BAV56287.1 (532 aa, + strand): hypothetical protein
- BAV56288.1 (733 aa, + strand): hypothetical protein. predicted role: transport

Assembly line
Modules named Unk have no recorded position, so they may be out of order or listed twice.
Module Unk01 on lesA (NRPS type1): adenylation selecting threonine [Structure-based inference; Sequence-based prediction]
Module Unk02 on lesA (NRPS type1): adenylation selecting arginine [Structure-based inference; Sequence-based prediction]
Module Unk03 on lesA (NRPS type1): adenylation selecting serine [Structure-based inference; Sequence-based prediction]
Module Unk04 on lesA (NRPS type1): adenylation selecting glycine [Structure-based inference; Sequence-based prediction]
Module Unk05 on lesA (NRPS type1): adenylation selecting phenylalanine [Structure-based inference; Sequence-based prediction]
Module Unk06 on lesA (NRPS type1): adenylation selecting leucine [Structure-based inference; Sequence-based prediction]
Module Unk07 on lesA (NRPS type1): adenylation selecting arginine [Structure-based inference; Sequence-based prediction]
Module Unk08 on lesB (NRPS type1): adenylation selecting glutamic acid [Structure-based inference; Sequence-based prediction]
Module Unk09 on lesB (NRPS type1): adenylation selecting glutamine [Structure-based inference; Sequence-based prediction]
Module Unk10 on lesB (NRPS type1): adenylation selecting tryptophan [Structure-based inference; Sequence-based prediction]
Module Unk11 on lesB (NRPS type1): adenylation selecting valine, isoleucine [Structure-based inference; Sequence-based prediction]
Module Unk12 on lesB (NRPS type1): adenylation selecting threonine [Structure-based inference; Sequence-based prediction]

References: PMID 27553855